fumagillol + dodecapentaneoyl-[polyketide synthase] = prefumagillin + holo-[polyketide synthase]
Rhea reaction RHEA:74751

Left side:
- fumagillol: CHEBI:324935; formula C16H26O4, charge 0; SMILES CO[C@@H]1[C@H](O)CC[C@]2(CO2)[C@H]1[C@@]1(C)O[C@@H]1CC=C(C)C
- dodecapentaneoyl-[polyketide synthase]: GENERIC:18432; reactive part O-[S-dodecapentaenoylpantetheine-4'-phosphoryl]serine residue (CHEBI:193519)
Right side:
- prefumagillin: CHEBI:193520; formula C28H38O5, charge 0; SMILES C/C=C/C=C/C=C/C=C/C=C/C(=O)O[C@@H]1CC[C@]2(CO2)[C@@H]([C@@]2(C)O[C@@H]2CC=C(C)C)[C@@H]1OC
- holo-[polyketide synthase]: GENERIC:18421; reactive part O-(pantetheine-4'-phosphoryl)-L-serine residue (CHEBI:64479)
Reaction SMILES (left to right): [H][C@]1([C@@]2(C)O[C@]2([H])CC=C(C)C)[C@H](OC)[C@H](O)CC[C@]12CO2.*N[C@@H](COP(=O)([O-])OCC(C)(C)[C@@H](O)C(=O)NCCC(=O)NCCSC(=O)/C=C/C=C/C=C/C=C/C=C/C)C(*)=O>>[H][C@]1([C@@]2(C)O[C@]2([H])CC=C(C)C)[C@H](OC)[C@H](OC(=O)/C=C/C=C/C=C/C=C/C=C/C)CC[C@]12CO2.*N[C@@H](COP(=O)([O-])OCC(C)(C)[C@@H](O)C(=O)NCCC(=O)NCCS)C(*)=O
Status: approved, chemically balanced.
Cross-references: MetaCyc RXN-23546

Enzymes curated in Swiss-Prot (1 proteins, 1 organisms):
- Aspergillus fumigatus (strain ATCC MYA-4609 / CBS 101355 / FGSC A1100 / Af293) (Neosartorya fumigata): af380, Polyketide transferase af380 (Q4WAY4; physiological direction left-to-right; experimental; PMID:23488861)

Literature: PMID:23488861
